A human disease entry

Genes:
  ICK (ciliogenesis associated kinase 1)

Name of this disease: Endocrine-cerebro-osteodysplasia syndrome
KEGG disease H00972
Category: Congenital malformation

Endocrine-cerebro-osteodysplasia syndrome is a neonatal lethal recessive disorder found in an Old Order Amish pedigree. This syndrome comprises osteodysplasia, cerebral anomalies, and endocrine gland hypoplasia. A missense mutation in ICK encoding intestinal cell kinase has been reported in the disease.

Classification:
  Human diseases in ICD-11 classification > 20 Developmental anomalies > Multiple developmental anomalies or syndromes > LD2F  Syndromes with multiple structural anomalies, without predominant body system involvement

Cross-references:
  ICD-11: LD2F.1Y
  OMIM: 612651

References:
  Lahiry P et al. A multiplex human syndrome implicates a key role for intestinal cell kinase in development of central nervous, skeletal, and endocrine systems. Am J Hum Genet 84:134-47 (2009) doi:10.1016/j.ajhg.2008.12.017
